Participants:
- 3-hydroxybutanoate [3-hydroxybutyrate] (inside): CHEBI:37054; formula C4H7O3, charge -1; SMILES CC(O)CC(=O)[O-]
- 3-hydroxybutanoate [3-hydroxybutyrate] (outside): CHEBI:37054; formula C4H7O3, charge -1; SMILES CC(O)CC(=O)[O-]
Reaction SMILES (left to right): CC(O)CC(=O)[O-]>>CC(O)CC(=O)[O-]
Status: approved, transport across a membrane, chemically balanced.

Enzymes curated in Swiss-Prot (3 proteins, 3 organisms):
- Homo sapiens (Human): AQP9, Aquaporin-9 (O43315; curator inference; PMID:10564231)
- Mus musculus (Mouse): Aqp9, Aquaporin-9 (Q9JJJ3; by similarity)
- Rattus norvegicus (Rat): Aqp9, Aquaporin-9 (P56627; by similarity)

Literature: PMID:9733774, PMID:10564231

These participants make up RHEA:81351: 3-hydroxybutanoate(in) = 3-hydroxybutanoate(out)
